EC 3.4.23.B10: Rous sarcoma virus retropepsin (BRENDA) (part 1 of 2)
Reaction: The cleavage sequence in the natural substrate NC-PR is PPAVS-/-LAMTMRR. The activity can be improved by substitution by Trp, Tyr, Phe, Leu, Arg, Glu, His or Ala in P1, Tyr in P3', and Arg, Phe, Asn or His in P3
Class: Hydrolases > Acting on peptide bonds (peptidases) > Aspartic endopeptidases
Synonyms: AMV PR, AMV/RSV PR, avian myeloblastosis virus protease, avian myeloblastosis virus retropepsin, capsid protein P27, core protein P10, core protein P19, core protein P2A, core protein P2B, Gag polyprotein, Gag polyprotein p10 sequence, inner coat protein P12, More, p10-CA protease, p10-capsid protease, p15 protein, protease P15, Rous sarcoma virus protease, Rous sarcoma virus retropepsin, RSV PR, RSV protease, RSV/AMV retropepsin

Protein in Rous sarcoma virus: gag (P03322) [Schwartz 1983, Misono K.S.; Sharief F.S.; Leis J. 1980, Miller M.; Jaskolski M.; Rao J.K.M.; Leis J.; Wlodawer A. 1989, McDonnell J.M.; Fushman D.; Cahill S.M.; Zhou W.; Wolven A.; Wilson C.B.; Nelle T.D.; Resh M.D.; Wills J.; Cowburn D. 1998]; studied in [Wu 1998, Ridky 1996, Dong 1992, Cameron 1995, Bowles 1994, Grinde 1992a, Cameron 1994, Grinde 1992b, Schatz 2001, Weber 1997, Tsuji 2011]; Rous sarcoma virus protease and avian myeloblastosis virus protease differ in sequence by two amino acids, are biochemically indistinguishable and used interchangeable in these studies [Cameron 1993]; RSV [Leis 2004, Scheifele 2005, Vana 2005, Schur 2015]
Reaction and mechanism in Rous sarcoma virus: The cleavage sequence in the natural substrate NC-PR is PPAVS-/-LAMTMRR. The activity can be improved by substitution by Trp, Tyr, Phe, Leu, Arg, Glu, His or Ala in P1, Tyr in P3', and Arg, Phe, Asn or His in P3 (substrate binding structure and mechanism) [Leis 2004]
Natural substrates and products in Rous sarcoma virus: gag precursor polyprotein + H2O -> ? (the p2 region of RSV Gag, particularly the Pro-Pro-Pro-Tyr motif is important in the processing of the gag precursor polyprotein, most probably by controlling the activation of the virally encoded protease) [Bowles 1994]; gag precursor polyprotein + H2O -> ? (cleavage into several different mature proteins, processing by the p15 protein or rous sarcoma virus retropepsin, which is part of the Gag-polyprotein and located at the C-terminus) [Leis 2004]; Gag-Pol precursor polyprotein + H2O -> ? (cleavage into several different mature proteins) [Leis 2004]; Gag polyprotein precursor + H2O -> ? (cleavage into several different mature proteins, processing by the p10 sequence portion of the Gag-polyprotein C-terminus) [Scheifele 2005]; the enzyme is an intrinsic part of the virus assembly responsible for coordination of the process [Scheifele 2005]; Gag polyprotein precursor + H2O -> ? (maturation, processing by the p10-capsid protease sequence of the Gag-polyprotein C-terminus) [Vana 2005]; the enzyme is an intrinsic part of the virus assembly responsible for coordination of the process, enzyme inhibition blocks the virus replication [Vana 2005]; the enzyme cleaves the RSV Gag protein and virus-like particles (VLPs) [Schur 2015]
Substrates and products in Rous sarcoma virus: KARVLAEAMS + H2O -> KARVL + AEAMS (reaction with mutant enzyme S38T/I42D/I44V/M73V/A100L/L104T/R105P/G106V/S107N) [Wu 1998]; TFQAYPLREA + H2O -> TFQAY + PLREA (reaction with mutant enzyme S38T/I42D/I44V/M73V/A100L/L104T/R105P/G106V/S107N) [Wu 1998]; TLNFPISPKK + H2O -> TLNF + PISPKK (slow cleavage with mutant enzyme S38T/I42D/I44V/M73V/A100L/L104T/R105P/G106V/S107N) [Wu 1998]; VSFNFPQITKK + H2O -> VSFNF + PQITKK (reaction with mutant enzyme S38T/I42D/I44V/M73V/A100L/L104T/R105P/G106V/S107N) [Wu 1998]; the enzyme is a homodimer which acts symmetrically in substrate selection with each enzyme subunit being capable of recognizing both halves of a peptide substrate equally [Ridky 1996]; PARVLAEAMRR + H2O -> PARVL + AEAMRR (reaction with mutant enzyme S38T/I42D/I44V/M73V/A100L/L104T/R105P/G106V/S107N) [Ridky 1996]; PARVLFLDGRR + H2O -> PARVL + FLDGRR (reaction with mutant enzyme S38T/I42D/I44V/M73V/A100L/L104T/R105P/G106V/S107N) [Ridky 1996]; PATIMMORERR + H2O -> PATIM + MORERR (reaction with mutant enzyme S38T/I42D/I44V/M73V/A100L/L104T/R105P/G106V/S107N) [Ridky 1996]; PGNFLQSRR + H2O -> PGNF + LQSRR (reaction with mutant enzyme S38T/I42D/I44V/M73V/A100L/L104T/R105P/G106V/S107N) [Ridky 1996]; PPAVSLAMTMRR + H2O -> PPAVS + LAMTMRR (reaction with mutant enzyme S38T/I42D/I44V/M73V/A100L/L104T/R105P/G106V/S107N) [Ridky 1996]; Rous sarcoma virus glycoprotein precursor + H2O -> ? (the enzyme has a stringent requirement for the presence of a pair of basic residues (Arg-Arg or Lys-Arg), when the cleavage sequence is deleted or modified to contain unpaired basic residues, intracellular cleavage of the glycoprotein precursor is completely blocked) [Dong 1992]; PPAVSLAMTMRR + H2O -> PPAVS + LAMTMRR [Cameron 1995, Grinde 1992a, Cameron 1994, Cameron 1993]; PRKILFLDGRR + H2O -> PRKIL + FLDGRR [Grinde 1992a]; no cleavage of PPAVSLWMTMRR [Grinde 1992b]; PHAVSLAMTMRR + H2O -> PHAVS + LAMTMRR [Grinde 1992b]; PPAVALAMTMRR + H2O -> PPAVA + LAMTMRR (increase in activity of wild-type enzyme compared to PPAVSLAMTMRR) [Grinde 1992b]; PPAVELAMTMRR + H2O -> PPAVE + LAMTMRR (increase in activity of wild-type enzyme compared to PPAVSLAMTMRR) [Grinde 1992b, Cameron 1993]; PPAVHLAMTMRR + H2O -> PPAVH + LAMTMRR (increase in activity of wild-type enzyme compared to PPAVSLAMTMRR) [Grinde 1992b]; PPAVLLAMTMRR + H2O -> PPAVL + LAMTMRR (increase in activity of wild-type enzyme compared to PPAVSLAMTMRR) [Grinde 1992b, Cameron 1993]; PPAVRLAMTMRR + H2O -> PPAVR + LAMTMRR (increase in activity of wild-type enzyme compared to PPAVSLAMTMRR) [Grinde 1992b, Cameron 1993]
Substrates and products in Rous sarcoma virus: PPAVSLAMTMRR + H2O -> PPAVS + LAMTMRR (nucleocapsi-protease peptide substrate) [Grinde 1992b]; PPAVSLAYMRR + H2O -> PPAVS + LAYTMRR (increase in activity of wild-type enzyme compared to PPAVSLAMTMRR) [Grinde 1992b]; PPAVWLAMTMRR + H2O -> PPAVW + LAMTMRR (increase in activity of wild-type enzyme compared to PPAVSLAMTMRR) [Grinde 1992b, Cameron 1993]; PPDVSLAMTMRR + H2O -> PPDVS + LAMTMRR (slight increase in activity of wild-type enzyme compared to PPAVSLAMTMRR) [Grinde 1992b, Cameron 1993]; PPFVSLAMTMRR + H2O -> PPFVS + LAMTMRR (increase in activity of wild-type enzyme compared to PPAVSLAMTMRR) [Grinde 1992b, Cameron 1993]; PPHVSLAMTMRR + H2O -> PPHVS + LAMTMRR (increase in activity of wild-type enzyme compared to PPAVSLAMTMRR) [Grinde 1992b]; PPNVSLAMTMRR + H2O -> PPNVS + LAMTMRR (increase in activity of wild-type enzyme compared to PPAVSLAMTMRR) [Grinde 1992b]; PPRVSLAMTMRR + H2O -> PPRVS + LAMTMRR (increase in activity of wild-type enzyme compared to PPAVSLAMTMRR) [Grinde 1992b, Cameron 1993]; PAVSLAMT + H2O -> PAVS + LAMT [Schatz 2001]; PFQAYPLREA + H2O -> PFQAY + PLREA [Schatz 2001]; Rous sarcoma virus protease and avian myeloblastosis virus protease differ in sequence by two amino acids, are biochemically indistinguishable and used interchangeable in these studies [Cameron 1993]; PPAVFLAMTMRR + H2O -> PPAVF + LAMTMRR (increase in activity of wild-type enzyme compared to PPAVSLAMTMRR) [Cameron 1993]; PPAVYLAMTMRR + H2O -> PPAVY + LAMTMRR (increase in activity of wild-type enzyme compared to PPAVSLAMTMRR) [Cameron 1993]; PPHVSLAMTMRR + H2O -> PPHVS + LAMTMRR [Cameron 1993]; PPNVSLAMTMRR + H2O -> PPNVS + LAMTMRR [Cameron 1993]; molecular mechanics calculations; products: (not stated) [Weber 1997]; gag precursor polyprotein + H2O -> ? (cleavage into several different mature proteins) [Leis 2004]; the Rous sarcoma virus retropepsin differs by only two amino acid residues from the avian myeloblastosis virus retropepsin, both are biochemically indistinguishable, overview [Leis 2004]; PATVLTVALRR + H2O -> PATVL + TVALRR (synthetic peptide substrate, required features, overview) [Leis 2004]; PPAVSLAMTMRR + H2O -> PPAVS + LAMTMRR (synthetic peptide substrate, required features, overview) [Leis 2004]; the soluble export receptor Crm1, and the nuclear pore proteins Nup214 and Nup98 are important cofactors of the enzyme involved in the export of the RSV GAg protein from the nucleus, overview [Scheifele 2005]; Gag polyprotein precursor + H2O -> ? (processing by the p10-capsid protease sequence of the Gag-polyprotein C-terminus, specific cleavage site) [Vana 2005]
Substrates and products in Rous sarcoma virus: the enzyme cleaves the RSV Gag protein and virus-like particles (VLPs). Structure determination of in vitro-assembled, immature virus-like Rous sarcoma virus (RSV) Gag particles, overview [Schur 2015]
Metals and ions in Rous sarcoma virus: the enzyme contains no metal ions or disulfide bridges [Leis 2004]; NaCl (activates optimally at 2.4 M) [Leis 2004]; Zn2+ (required) [Schur 2015]
Activators (+) in Rous sarcoma virus: the p2 region of RSV Gag, particularly the Pro-Pro-Pro-Tyr motif is important in the processing of the gag precursor polyprotein, most probably by controlling the activation of the virally encoded protease [Bowles 1994]
Inhibitors (-) in Rous sarcoma virus: Arg-Val-Leu-r-Phe-Glu-Ala-Nle-NH2 (mutant enzyme S38T/I42D/I44V/M73V/A100L/L104T/R105P/G106V/S107N) [Wu 1998]; Arg-Val-Leu-(reduced bond)-Phe-Glu-Ale-Nle-NH2 inhibits mutant enzyme S38T/I42D/I44V/M73V/A100L/L104T/R105P/G106V/S107N [Wu 1998]
Ki in Rous sarcoma virus: Ki-value for Arg-Val-Leu-(reduced bond)-Phe-Glu-Ale-Nle-NH2 is 0.00002 mM, mutant enzyme S38T/I42D/I44V/M73V/A100L/L104T/R105P/G106V/S107N [Wu 1998]; 0.000487 mM for Arg-Val-Leu-r-Phe-Glu-Ala-Nle-NH2 (mutant enzyme S38T/I42D/I44V/M73V/A100L/L104T/R105P/G106V/S107N) [Wu 1998]
KM in Rous sarcoma virus: 0.037 mM for TFQAYPLREA (reaction with mutant enzyme S38T/I42D/I44V/M73V/A100L/L104T/R105P/G106V/S107N) [Wu 1998]; 0.244 mM for KARVLAEAMS (reaction with mutant enzyme S38T/I42D/I44V/M73V/A100L/L104T/R105P/G106V/S107N) [Wu 1998]; 0.538 mM for VSFNFPQITKK (reaction with mutant enzyme S38T/I42D/I44V/M73V/A100L/L104T/R105P/G106V/S107N) [Wu 1998]; 0.006 mM for PPAVSLAMTMRR (pH 5.9, 37°C, reaction with mutant enzyme S38T/I42D/I44V/M73V/A100L/L104T/R105P/G106V/S107N) [Ridky 1996]; 0.111 mM for PARVLFLDGRR (pH 5.9, 37°C, reaction with mutant enzyme S38T/I42D/I44V/M73V/A100L/L104T/R105P/G106V/S107N) [Ridky 1996]; 0.132 mM for PATIMMORERR (pH 5.9, 37°C, reaction with mutant enzyme S38T/I42D/I44V/M73V/A100L/L104T/R105P/G106V/S107N) [Ridky 1996]; 0.283 mM for PGNFLQSRR (pH 5.9, 37°C, reaction with mutant enzyme S38T/I42D/I44V/M73V/A100L/L104T/R105P/G106V/S107N) [Ridky 1996]; 0.366 mM for PARVLAEAMRR (pH 5.9, 37°C, reaction with mutant enzyme S38T/I42D/I44V/M73V/A100L/L104T/R105P/G106V/S107N) [Ridky 1996]; 0.045 mM for PPAVSLAMTMRR (pH 5.9, 37°C, mutant enzyme R105P/G106V mutant enzyme) [Grinde 1992a]; 0.049 mM for PPAVSLAMTMRR (pH 5.9, 37°C, AMV protease) [Grinde 1992a]; 0.077 mM for PPAVSLAMTMRR (pH 5.9, 37°C, mutant enzyme H65G/R105P/G106V mutant enzyme) [Grinde 1992a]; 0.095 mM for PRKILFLDGRR (pH 5.9, 37°C, mutant enzyme H65G/R105P/G106V) [Grinde 1992a]; 0.098 mM for PRKILFLDGRR (pH 5.9, 37°C, AMV protease) [Grinde 1992a]; 0.1 mM for PRKILFLDGRR (pH 5.9, 37°C, mutant enzyme R105P/G106V) [Grinde 1992a]; relative KM-values for the mutant enzymes R105P/106V and R105P/G106V/H65G with PPAVSLAMTMRR compared to the wild-type enzyme [Grinde 1992b]; relative KM-value for various modified substrates compared to the substrates PPAVSLAMTMRR [Cameron 1993]
kcat in Rous sarcoma virus: 0.167 s-1 for KARVLAEAMS (reaction with mutant enzyme S38T/I42D/I44V/M73V/A100L/L104T/R105P/G106V/S107N) [Wu 1998]; 0.183 s-1 for TFQAYPLREA (reaction with mutant enzyme S38T/I42D/I44V/M73V/A100L/L104T/R105P/G106V/S107N) [Wu 1998]; 0.25 s-1 for VSFNFPQITKK (reaction with mutant enzyme S38T/I42D/I44V/M73V/A100L/L104T/R105P/G106V/S107N) [Wu 1998]; 0.283 s-1 for PGNFLQSRR (pH 5.9, 37°C, reaction with mutant enzyme S38T/I42D/I44V/M73V/A100L/L104T/R105P/G106V/S107N) [Ridky 1996]; 0.717 s-1 for PPAVSLAMTMRR (pH 5.9, 37°C, reaction with mutant enzyme S38T/I42D/I44V/M73V/A100L/L104T/R105P/G106V/S107N) [Ridky 1996]; 1.63 s-1 for PARVLAEAMRR (pH 5.9, 37°C, reaction with mutant enzyme S38T/I42D/I44V/M73V/A100L/L104T/R105P/G106V/S107N) [Ridky 1996]; 2.98 s-1 for PATIMMORERR (pH 5.9, 37°C, reaction with mutant enzyme S38T/I42D/I44V/M73V/A100L/L104T/R105P/G106V/S107N) [Ridky 1996]; 8.2 s-1 for PARVLFLDGRR (pH 5.9, 37°C, reaction with mutant enzyme S38T/I42D/I44V/M73V/A100L/L104T/R105P/G106V/S107N) [Ridky 1996]; 0.0217 s-1 for PRKILFLDGRR (pH 5.9, 37°C, AMV protease) [Grinde 1992a]; 0.0917 s-1 for PRKILFLDGRR (pH 5.9, 37°C, mutant enzyme H65G/R105P/G106V) [Grinde 1992a]; 0.102 s-1 for PPAVSLAMTMRR (pH 5.9, 37°C, mutant enzyme H65G/R105P/G106V mutant enzyme) [Grinde 1992a]; 0.193 s-1 for PRKILFLDGRR (pH 5.9, 37°C, mutant enzyme R105P/G106V) [Grinde 1992a]; 0.332 s-1 for PPAVSLAMTMRR (pH 5.9, 37°C, mutant enzyme R105P/G106V) [Grinde 1992a]; 0.36 s-1 for PPAVSLAMTMRR (pH 5.9, 37°C, AMV protease) [Grinde 1992a]; 0.0183 s-1 for PPAVSLAMTMRR (pH 5.9, mutant enzyme A100L) [Cameron 1994]; 0.0667 s-1 for PPAVSLAMTMRR (pH 5.9, mutant enzyme M73V) [Cameron 1994]; 0.133 s-1 for PPAVSLAMTMRR (pH 5.9, mutant enzyme I42D) [Cameron 1994]; 0.19 s-1 for PPAVSLAMTMRR (pH 5.9, mutant enzyme M73V/A100L) [Cameron 1994]; 0.212 s-1 for PPAVSLAMTMRR (pH 5.9, mutant enzyme R105P/G106V) [Cameron 1994]; 0.217 s-1 for PPAVSLAMTMRR (pH 5.9, wild-type enzyme) [Cameron 1994]; 0.457 s-1 for PPAVSLAMTMRR (pH 5.9, mutant enzyme I44V) [Cameron 1994]; 0.497 s-1 for PPAVSLAMTMRR (pH 5.9, mutant enzyme V104T) [Cameron 1994]; 0.53 s-1 for PPAVSLAMTMRR (pH 5.9, mutant enzyme DELTAN61-Q63) [Cameron 1994]; 0.817 s-1 for PPAVSLAMTMRR (pH 5.9, mutant enzyme S107N) [Cameron 1994]; 0.94 s-1 for PPAVSLAMTMRR (pH 5.9, mutant enzyme N61P/P62L/Q63M) [Cameron 1994]; 0.97 s-1 for PPAVSLAMTMRR (pH 5.9, mutant enzyme Q63M) [Cameron 1994]; 1.08 s-1 for PPAVSLAMTMRR (pH 5.9, mutant enzyme V104T/R105P/G106V/S107N) [Cameron 1994]
kcat in Rous sarcoma virus: 1.6 s-1 for PPAVSLAMTMRR (pH 5.9, mutant enzyme R105P/G106V/S107N) [Cameron 1994]; relative turnover numbers for the mutant enzymes R105P/106V and R105P/G106V/H65G with PPAVSLAMTMRR compared to the wild-type enzyme [Grinde 1992b]; relative turnover-numbers for various modified substrates compared to the substrates PPAVSLAMTMRR [Cameron 1993]
Function in Rous sarcoma virus: the C-terminal domain of RSV conserved capsid (CA) is arranged similarly to HIV-1 and M-PMV, whereas the N-terminal domain of CA adopts a novel arrangement in which the upstream p10 domain folds back into the CA lattice. In this position the cleavage site between CA and p10 appears to be inaccessible to the protease. Below CA, an extended density is consistent with the presence of a six-helix bundle formed by the spacer-peptide region. The cleavage between p10 and CA is indeed inhibited in the assembled lattice, a finding consistent with structural regulation of proteolytic maturation. Docking study and molecular dynamics flexible fitting. The major interaction across the dimeric interface occurs between adjacent hexamers at the CA-CTD is in the region of hydrophobic residues Pro426 and Val427 in helix 9. RSV has a cysteine residue (Cys431) at the base of helix 9 that has been speculated to participate in the interaction across the CA-CTD dimer interface. Modelling shows that the distance between Cys431 residues across the dimer interface is too large to permit disulfide bridge formation in the immature particle [Schur 2015]; physiological function (proteolytic cleavage of Gag by the viral protease (PR) is required for maturation of retroviruses from an immature form into an infectious form. Gag is cleaved by the viral protease enzyme into separate domains, leading to rearrangement of the virus into its infectious form) [Schur 2015]
Localisation in Rous sarcoma virus: the enzyme sequence, or p10 sequence, contains a leptomycin B-dependent nuclear-export-signal, NES [Scheifele 2005]
Source tissue in Rous sarcoma virus: recombinant enzyme is purified from inclusion bodies in Escherichia coli [Ridky 1996, Grinde 1992b]
Post-translational modification in Rous sarcoma virus: proteolytic modification (the enzyme is part of the Gag-polyprotein and located at the C-terminus, and autocatalytically cleaves itself to the active homodimer) [Leis 2004]
Variants in Rous sarcoma virus: S38T/I42D/I44V/M73V/A100L/L104T/R105P/G106V/S107N (the murtant enzyme has 9 structurally equivalent residues from HIV-1 protease. Unlike the wild-type enzyme, the mutant enzyme hydrolyzes peptides representing the HIV-1 protease polyprotein cleavage sites) [Wu 1998]; A100L (less than 1% of the activity relative to wild-type enzyme with PPAVSLAMTMRR) [Cameron 1995]; DELTAN61-Q63 (245% of the activity relative to wild-type enzyme with PPAVSLAMTMRR) [Cameron 1995]; I42D (62% of the activity relative to wild-type enzyme with PPAVSLAMTMRR) [Cameron 1995]; I44V (211% of the activity relative to wild-type enzyme with PPAVSLAMTMRR) [Cameron 1995]; M73V (31% of the activity relative to wild-type enzyme with PPAVSLAMTMRR) [Cameron 1995]; M73V/A100L (96% of the activity relative to wild-type enzyme with PPAVSLAMTMRR) [Cameron 1995]; Q63M (448% of the activity relative to wild-type enzyme with PPAVSLAMTMRR) [Cameron 1995]; S107N (377% of the activity relative to wild-type enzyme with PPAVSLAMTMRR) [Cameron 1995]; S38T (200% of the activity relative to wild-type enzyme with PPAVSLAMTMRR) [Cameron 1995]; V104T (229% of the activity relative to wild-type enzyme with PPAVSLAMTMRR) [Cameron 1995]; A40S (mutant enzyme shows 23% of the activity compared to wild-type enzyme with PPAVSLAMTMRR) [Grinde 1992a]; A40T (mutant enzyme is inactive with PPAVSLAMTMRR) [Grinde 1992a]; D37S (mutant enzyme is inactive with PPAVSLAMTMRR) [Grinde 1992a]; H65G (mutant enzyme is inactive with PPAVSLAMTMRR) [Grinde 1992a]; H65G/R105P/G106V (mutant enzyme shows about 25% of the activity of the wild-type enzyme in RSV substrates, about 5fold higher activity with the HIV-1 peptide substrate PRKILFLDGRR) [Grinde 1992a]; if one of the surface loops is shortened, then the mutant exhibits only 2-3% of the activity associated with the wild-type enzyme [Grinde 1992a]; R105P/G106V (mutant enzyme shows the same activity as the wild-type enzyme with all RSV substrates, 10fold higher activity with the HIV-1 peptide substrate PRKILFLDGRR) [Grinde 1992a]; A100L (mutant enzyme shows 1% of the activity with PPAVSLAMTMRR as substrate compared to activity of the wild-type enzyme) [Cameron 1994]; DELTAN61-Q63 (mutant enzyme shows 245% of the activity with PPAVSLAMTMRR as substrate compared to activity of the wild-type enzyme) [Cameron 1994]; I42D (mutant enzyme shows 62% of the activity with PPAVSLAMTMRR as substrate compared to activity of the wild-type enzyme. Mutant enzyme exhibits HIV-1 protease specificity for P2- or P2'-modified peptide substrates but unchanged specificity with P4-, P3-, P1, P1' and P3'-modified substrates) [Cameron 1994]
Variants in Rous sarcoma virus: I44V (mutant enzyme shows 211% of the activity with PPAVSLAMTMRR as substrate compared to activity of the wild-type enzyme. Mutant enzyme exhibits HIV-1 protease specificityfor P2- or P2'-modified peptide substrates but unchanged specificity with P4-, P3-, P1, P1' and P3'-modified substrates) [Cameron 1994]; M73V (mutant enzyme shows 31% of the activity with PPAVSLAMTMRR as substrate compared to activity of the wild-type enzyme) [Cameron 1994]; M73V/A100L (mutant enzyme shows 88% of the activity with PPAVSLAMTMRR as substrate compared to activity of the wild-type enzyme) [Cameron 1994]; N61P/P62L/Q63M (mutant enzyme shows 434% of the activity with PPAVSLAMTMRR as substrate compared to activity of the wild-type enzyme) [Cameron 1994]; Q63M (mutant enzyme shows 447% of the activity with PPAVSLAMTMRR as substrate compared to activity of the wild-type enzyme) [Cameron 1994]; R105P/G106V (mutant enzyme shows 98% of the activity with PPAVSLAMTMRR as substrate compared to activity of the wild-type enzyme) [Cameron 1994]; R105P/G106V/S107N (mutant enzyme shows 738% of the activity with PPAVSLAMTMRR as substrate compared to activity of the wild-type enzyme) [Cameron 1994]; R105P/G106V/S107N (cleaves TSCYHCGT 50fold faster than the wild-type enzyme, cleaves PASSLAMT 140fold faster than the wild-type enzyme, cleaves PAVSLAMT 13.7fold faster than the wild-type enzyme, cleaves GAVSLAMT 48fold faster than the wild-type enzyme, cleaves PFVSLAMT 2.6fold faster than the wild-type enzyme) [Cameron 1994]; S107N (mutant enzyme shows 370% of the activity with PPAVSLAMTMRR as substrate compared to activity of the wild-type enzyme) [Cameron 1994]; V104T (mutant enzyme shows 229% of the activity with PPAVSLAMTMRR as substrate compared to activity of the wild-type enzyme) [Cameron 1994]; V104T/R105P/G106V/S107N (mutant enzyme shows 496% of the activity with PPAVSLAMTMRR as substrate compared to activity of the wild-type enzyme) [Cameron 1994]; R105P/G106V (mutant enzyme exhibits behavior very similar to the wild-type enzyme for substitutions in the P4, P3, P2, P2', and P3' of the PPAVSLAMTMRR substrate positions. In contrast the mutants behave more like the HIV-1 protease in preference for amino acids substituted in the P1 and P1' positions) [Grinde 1992b]; R105P/G106V/H65G (mutant enzyme exhibits behavior very similar to the wild-type enzyme for substitutions in the P4, P3, P2, P2', and P3' of the PPAVSLAMTMRR substrate positions. In contrast the mutants behave more like the HIV-1 protease in preference for amino acids substituted in the P1 and P1' positions) [Grinde 1992b]
Variants in Rous sarcoma virus: mutations at the N-terminus: deletions of one or three residues, addition of one residue or substitution of Alan for the N-terminal Leu reduces enzymatic activity on peptide and protein substrates 100fold to 1000fold. The purified mutant enzymes remain monomeric up to a concentration of about 2 mg/ml. The three-dimensional structure of the monomeric mutant protein lacking the three N-terminal residues, DELTALAM, is significantly different from that of the wild-type enzyme [Schatz 2001]; S38T/I42D/I44V/M73V/A100L/V104T/R105P/G106V/S107N (site-directed mutagenesis leading to the mutant RSV S9 protease, which is active with HIV-1 retropepsin substrates and inhibitable by HIV-1 retropepsin-specific inhibitors in contrast to the wild-type enzyme) [Leis 2004]; L180A/L184A/V187A (site-directed mutagenesis of the Gag polyprotein p10 sequence residues, the mutant protein shows normal nucleocytoplasmic trafficking and localization at the cell plasmamembrane and in the cytosol) [Scheifele 2005]; L219A (site-directed mutagenesis of the Gag polyprotein p10 sequence residue leads to accumulation of the mutant protein in the nucleus and reduced virus assembly, overview) [Scheifele 2005]; L229A (site-directed mutagenesis of the Gag polyprotein p10 sequence residue leads to accumulation of the mutant protein in the nucleus and reduced virus assembly, overview) [Scheifele 2005]; delocalization mutations of the NES motif of p10 sequence shows that the motif can be located anywhere within the Gag polyprotein without loosing its function in translocation, overview [Scheifele 2005]; V225A (site-directed mutagenesis of the Gag polyprotein p10 sequence residue leads to accumulation of the mutant protein in the nucleus and reduced virus assembly, overview) [Scheifele 2005]; W222A (site-directed mutagenesis of the Gag polyprotein p10 sequence residue leads to accumulation of the mutant protein in the nucleus and reduced virus assembly, overview) [Scheifele 2005]; M239F (site-directed mutagenesis of the p10-capsid protease sequence of Gag polyprotein does not affect the enzyme activity and virus replication) [Vana 2005]; M239G (site-directed mutagenesis of the p10-capsid protease sequence of Gag polyprotein abolishes the enzyme activity and blocks Rous sarcoma virus replication, detrimental effect, overview) [Vana 2005]; P240F (site-directed mutagenesis of the p10-capsid protease sequence of Gag polyprotein abolishes the enzyme activity and blocks Rous sarcoma virus replication, detrimental effect, overview) [Vana 2005]
Variants in Rous sarcoma virus: V241G (site-directed mutagenesis of the p10-capsid protease sequence of Gag polyprotein abolishes the enzyme activity and blocks Rous sarcoma virus replication, detrimental effect, overview) [Vana 2005]
Subunits in Rous sarcoma virus: dimer [Schwartz 1983]; dimer (all retrovirus proteases are homodimers and dimerization is essential for enzymatic function) [Schatz 2001]; dimer (homodimer, the active site and substrate binding site is located in the dimer interface cleft) [Leis 2004]; the enzyme sequence, or p10 sequence of the Gag polyprotein, contains a leptomycin B-dependent nuclear-export-signal, NES, involving residues L219, W222, V225, and L229, the NES sequence is positionally independent and transferable, overview [Scheifele 2005]
Molecular weight in Rous sarcoma virus: 27000 Da [Leis 2004]
pH optimum in Rous sarcoma virus: 6-7 (A40S mutant enzyme, reaction with PPAVSLAMTMRR) [Grinde 1992a]; 5.9 [Leis 2004]; 6.5 (assay at) [Schur 2015]
pH range in Rous sarcoma virus: 5-8 (pH 5: about 60% of maximal activity, pH 8: about 10% of maximal activity, A40S mutant enzyme, reaction with PPAVSLAMTMRR) [Grinde 1992a]
Crystal structure in Rous sarcoma virus: mutant enzyme S38T/I42D/I44V/M73V/A100L/L104T/R105P/G106V/S107N crystallized with an inhibitor of HIV-1 protease, Arg-Val-Leu-(reduced bond)-Phe-Glu-Ala-Nle-NH2. A polyhistidine sequence is added to the amino terminus of the enzyme to allow for efficient and rapid purification [Wu 1998]; the multiple substitution allow the protease to cleave four HIV-1 peptide substrates at initial rates more than 100fold greater than wild-type enzyme [Ridky 1996]; free or ligated wild-type and mutant enzymes, structure analysis in comparison to HIV-1 retropepsin [Leis 2004]
Cloning in Rous sarcoma virus: wild-type and histidine-tagged mutant enzyme S38T/I42D/I44V/M73V/A100L/L104T/R105P/G106V/S107N are expressed in Escherichia coli M15 pDM1 [Ridky 1996]; expression of wild-type and mutant enzymes in Escherichia coli in inclusion bodies, expression of N-terminally His-tagged enzyme in Escherichia coli in the soluble fraction [Leis 2004]; expression of wild-type and mutant Gag polyprotein fused to GFP in QT6 cells [Scheifele 2005]; expression of wild-type and mutant enzymes in DF-1 cells [Vana 2005]; expression in silkworm larvae [Tsuji 2011]
Purification in Rous sarcoma virus: wild-type and mutant linked-dimer RSV protease [Ridky 1996]; mutant and wild-type enzymes [Schatz 2001]; recombinant wild-type and mutant enzymes from Escherichia coli with refolding from inclusion bodies to over 95% purity, N-terminally His-tagged enzyme from Escherichia coli soluble fraction by nickel affinity chromatography [Leis 2004]
Renaturation in Rous sarcoma virus: wild-type and mutant enzymes expressed in Escherichia coli, refolding from inclusion bodies [Leis 2004]
Application in Rous sarcoma virus: analysis (coexpression of human prorenin receptor hPRR and RSV protease domain-deleted mutant in silkworm larvae results in display of human prorenin receptor on the surface of RSV virus-like particles in an active form. This transmembrane protein display system using RSV Gag in silkworm larvae is applicable to expression of intact transmembrane proteins and binding assays of transmembrane proteins to its ligands) [Tsuji 2011]
Names used in Rous sarcoma virus: AMV PR (Rous sarcoma virus protease and avian myeloblastosis virus protease differ in sequence by two amino acids, are biochemically indistinguishable and used interchangeable in these studies) [Cameron 1993]; the enzyme belongs to the A2 peptidase family [Leis 2004]; p15 protein [Leis 2004]; Rous sarcoma virus retropepsin [Leis 2004]; RSV/AMV retropepsin [Leis 2004]; Gag polyprotein p10 sequence [Scheifele 2005]; p10-CA protease [Vana 2005]; p10-capsid protease [Vana 2005]; viral protease [Schur 2015]

References:
[Schwartz 1983] Schwartz, D.E.; Tizard, R.; Gilbert, W. Nucleotide sequence of Rous sarcoma virus (1983), Cell, 32, 853-869.
[Misono K.S.; Sharief F.S.; Leis J. 1980] Misono K.S.; Sharief F.S.; Leis J. Primary structure of Rous sarcoma virus RNA-associated polypeptide (1980), Fed. Proc., 39, 1611-1611.
[Miller M.; Jaskolski M.; Rao J.K.M.; Leis J.; Wlodawer A. 1989] Miller M.; Jaskolski M.; Rao J.K.M.; Leis J.; Wlodawer A. Crystal structure of a retroviral protease proves relationship to aspartic protease family (1989), Nature, 337, 576-579.
[McDonnell J.M.; Fushman D.; Cahill S.M.; Zhou W.; Wolven A.; Wilson C.B.; Nelle T.D.; Resh M.D.; Wills J.; Cowburn D. 1998] McDonnell J.M.; Fushman D.; Cahill S.M.; Zhou W.; Wolven A.; Wilson C.B.; Nelle T.D.; Resh M.D.; Wills J.; Cowburn D. Solution structure and dynamics of the bioactive retroviral M domain from Rous sarcoma virus (1998), J. Mol. Biol., 279, 921-928.
[Wu 1998] Wu, J.; Adomat, J.M.; Ridky, T.W.; Louis, J.M.; Leis, J.; Harrison, R.W.; Weber, I.T. Structural Basis for Specificity of Retroviral Proteases (1998), Biochemistry, 37, 4518-4526.
[Ridky 1996] Ridky, T.W.; Bizub-Bender, D.; Cameron, C.E.; Weber, I.T.; Wlodawer, A.; Copeland, T.; Skalka, A.M.; Leis, J. Programming the Rous sarcoma virus protease to cleave new substrate sequences (1996), J. Biol. Chem., 271, 10538-10544.
[Dong 1992] Dong, J.Y.; Dubay, J.W.; Perez, L.G.; Hunter, E. Mutations within the proteolytic cleavage site of the Rous sarcoma virus glycoprotein define a requirement for dibasic residues for intracellular cleavage (1992), J. Virol., 66, 865-874.
[Cameron 1995] Cameron, C.E.; Burstein, H.; Bizub-Bender, D.; Ridky, T.; Weber, I.T.; Wlodawer, A.; Skalka, A.M.; Leis, J. Identification of amino acid residues of the retroviral aspartic proteinases important for substrate specificity and catalytic efficiency (1995), Adv. Exp. Med. Biol., 362, 399-406.
[Bowles 1994] Bowles, N.; Bonnet, D.; Mulhauser, F.; Spahr, P.F. Site-directed mutagenesis of the p2 region of the Rous sarcoma virus gag gene: effects on Gag polyprotein processing (1994), Virology, 203, 20-28.
[Grinde 1992a] Grinde, B.; Cameron, C.E.; Leis, J.; Weber, I.T.; Wlodawer, A.; Burstein, H.; Bizub, D.; Skalka, A.M. Mutations that alter the activity of the Rous sarcoma virus protease (1992), J. Biol. Chem., 267, 9481-9490.
[Cameron 1994] Cameron, C.E.; Ridky, T.W.; Shulenin, S.; Leis, J.; Weber, I.T.; Copeland, T.; Wlodawer, A.; Burstein, H.; Bizub-Bender, D.; Skalka, A.M. Mutational analysis of the substrate binding pockets of the Rous sarcoma virus and human immunodeficiency virus-1 proteases (1994), J. Biol. Chem., 269, 11170-11177.
[Grinde 1992b] Grinde, B.; Cameron, C.E.; Leis, J.; Weber, I.T.; Wlodawer, A.; Burstein, H.; Skalka, A.M. Analysis of substrate interactions of the Rous sarcoma virus wild type and mutant proteases and human immunodeficiency virus-1 protease using a set of systematically altered peptide substrates (1992), J. Biol. Chem., 267, 9491-9498.
[Schatz 2001] Schatz, G.W.; Reinking, J.; Zippin, J.; Nicholson, L.K.; Vogt, V.M. Importance of the N terminus of rous sarcoma virus protease for structure and enzymatic function (2001), J. Virol., 75, 4761-4770.
[Cameron 1993] Cameron, C.E.; Grinde, B.; Jacques, P.; Jentoft, J.; Leis, J.; Wlodawer, A.; Weber, I.T. Comparison of the substrate-binding pockets of the Rous sarcoma virus and human immunodeficiency virus type 1 proteases (1993), J. Biol. Chem., 268, 11711-11720.
[Weber 1997] Weber, I.T.; Harrison, R.W. Molecular mechanics calculations on Rous sarcoma virus protease with peptide substrates (1997), Protein Sci., 6, 2365-2374.
[Leis 2004] Leis, J. Rous sarcoma virus retropepsin and avian myeloblastosis virus retropepsin (2004), Handbook of Proteolytic Enzymes (Barrett, J. ; Rawlings, N. D. ; Woessner, J. F. , eds. ), 1, 163-166.
[Scheifele 2005] Scheifele, L.Z.; Ryan, E.P.; Parent, L.J. Detailed mapping of the nuclear export signal in the Rous sarcoma virus Gag protein (2005), J. Virol., 79, 8732-8741.
[Vana 2005] Vana, M.L.; Chen, A.; Boross, P.; Weber, I.; Colman, D.; Barklis, E.; Leis, J. Mutations affecting cleavage at the p10-capsid protease cleavage site block Rous sarcoma virus replication (2005), Retrovirology, 2, 58.
[Tsuji 2011] Tsuji, Y.; Deo, V.K.; Kato, T.; Park, E.Y. Production of Rous sarcoma virus-like particles displaying human transmembrane protein in silkworm larvae and its application to ligand-receptor binding assay (2011), J. Biotechnol., 155, 185-192.
[Schur 2015] Schur, F.K.; Dick, R.A.; Hagen, W.J.; Vogt, V.M.; Briggs, J.A. The structure of immature virus-like Rous sarcoma virus Gag particles reveals a structural role for the p10 domain in assembly (2015), J. Virol., 89, 10294-10302 .